Ccr4 (MGI:MGI:107824)
Organism: Mus musculus
Type: Gene Ontology causal activity model

Annotated activities:
- Ccr4 has C-C chemokine receptor activity [mutant phenotype: PMID 10811868]
- Ccr4 acts causally upstream of or within neuron migration (occurs in cerebellum; results in movement of granule cell) [mutant phenotype: PMID 16262623]
- Ccr4 acts causally upstream of or within neuron migration (occurs in cerebellum; results in movement of inhibitory interneuron) [mutant phenotype: PMID 16262623]
- Ccr4 acts causally upstream of or within homeostasis of number of cells [mutant phenotype: PMID 24069263]
- Ccr4 acts causally upstream of or within chemotaxis [mutant phenotype: PMID 10811868]
- Ccr4 acts causally upstream of or within inflammatory response [mutant phenotype: PMID 10811868]
- Ccr4 acts causally upstream of or within tolerance induction [mutant phenotype: PMID 15809349]
Other statements:
- Ccr4 (located in external side of plasma membrane (part of T cell; part of spleen)) [direct assay: PMID 19008373]